Relations of Homo sapiens RNF17 in Comparative Toxicogenomics Database, through Pathway Commons
Pathway Commons computed the links between genes from records about chemicals. Many just mean that two genes share a chemical or a treatment in the cited papers.

RNF17 has its expression controlled by PPARA [PMID 19710929].
RNF17 is affected by Aflatoxin B2 alpha [PMID 30157460]; CGP 52608 [PMID 28238834]; FR900359 [PMID 37730182]; N(alpha)-methyl-L-tryptophan [PMID 31054353]; benzo[a]pyrene [PMID 22316170, 27901495]; paracetamol [PMID 22230336]; pirinixic acid [PMID 19710929]; silicon dioxide [PMID 25895662]; valproic acid [PMID 29154799].
RNF17 is in a complex with RORA.